A compound

[Properties]
* Formula: CH3NO2
* Exact mass: 61.0164
* Mol weight: 61.04

[Reactions]
* ATP + this compound <=> ADP + Carbamoyl phosphate (R01395, EC 2.7.2.2, 6.3.5.5)
* Cyanate + H+ + HCO3- <=> CO2 + this compound (R03546, EC 4.2.1.104)
* this compound <=> Ammonia + CO2 (R07316, EC 3.5.1.110, 3.5.1.139)
* (Z)-3-Ureidoacrylate peracid + H2O <=> (Z)-3-Peroxyaminoacrylate + this compound (R09947, EC 3.5.1.110)
* (Z)-2-Methylureidoacrylate peracid + H2O <=> (Z)-2-Methylperoxyaminoacrylate + this compound (R09949, EC 3.5.1.110)
* Ureidoacrylate + H2O <=> Aminoacrylate + this compound (R09980, EC 3.5.1.110)
* Ammonia + Carboxyphosphate <=> this compound + Orthophosphate (R10949, EC 6.3.5.5)
* Ammonia + HCO3- <=> this compound + H2O (R12185, EC 2.7.2.2, 3.5.1.5)
* Methylureidoacrylate + H2O <=> Methylaminoacrylate + this compound (R12624, EC 3.5.1.110)
* Urea + H2O <=> this compound + Ammonia (R13421, EC 3.5.1.5)

[Pathways]
* Pyrimidine metabolism (map00240)
* Nitrogen metabolism (map00910)
* Metabolic pathways (map01100)

Name of this compound: Carbamate
KEGG compound C01563
Also called: Carbamic acid; Aminoformic acid

[Cross-references]
* CAS: 463-77-4 302-11-4
* PubChem: 4721
* PDB-CCD: OUT[PDBj]
* NIKKAJI: J39.572B
